Organism: Xanthomonas campestris pv. campestris str. 8004
Source: CollecTF

Activated targets (1):
- XC_1296: site TTCGCGCGTTTCGCAATTGCC at NC_007086.1:1584205-1584225, ChIP-PCR, EMSA, GUS reporter gene assay, PMID 22865058

Regulon: HrpX regulon
Regulator gene: Q8PBF5
